Pathway: ubiquinone biosynthesis
Organism: Cryptococcus deneoformans (strain B-3501A) (Cryptococcus neoformans var. neoformans serotype D)

Class: Cofactor biosynthesis

Member: Ubiquinone biosynthesis protein COQ4, mitochondrial, gene COQ4 (CNBK0480), UniProt P0CM83, EC 4.1.1.130
  a 4-hydroxy-3-methoxy-5-(all-trans-polyprenyl)benzoate + H(+) = a 2-methoxy-6-(all-trans-polyprenyl)phenol + CO2 [RHEA:81179]
  Cofactors: Zn(2+)
  Location: Mitochondrion inner membrane; Peripheral membrane protein; Matrix side
  Function: Lyase that catalyzes the C1-decarboxylation of 4-hydroxy-3-methoxy-5-(all-trans-polyprenyl)benzoic acid into 2-methoxy-6-(all-trans-polyprenyl)phenol during ubiquinone biosynthesis.
  Evidence for the pathway: by sequence model
